Organism: Shewanella halifaxensis (strain HAW-EB4)

Member: Anhydro-N-acetylmuramic acid kinase, gene anmK (Shal_1043), UniProt B0TIR7, EC 2.7.1.170
  1,6-anhydro-N-acetyl-beta-muramate + ATP + H2O = N-acetyl-D-muramate 6-phosphate + ADP + H(+) [RHEA:24952]
  Function: Catalyzes the specific phosphorylation of 1,6-anhydro-N-acetylmuramic acid (anhMurNAc) with the simultaneous cleavage of the 1,6-anhydro ring, generating MurNAc-6-P. Is required for the utilization of anhMurNAc either imported from the medium or derived from its own cell wall murein, and thus plays a role in cell wall recycling.
  Evidence for the pathway: by sequence model

Pathway: 1,6-anhydro-N-acetylmuramate degradation (amino-sugar metabolism) in Shewanella halifaxensis (strain HAW-EB4).
